MNXR176166: monodechloroaminopyrrolnitrin halogenase

Reaction: aminopyrrolnitrin (MNXM10692) = monodechloroaminopyrrolnitrin (MNXM12280) + chloride (MNXM735978)
Not balanced or not checked.

The same reaction in each source database:
- ModelSEED rxn22142 (monodechloroaminopyrrolnitrin halogenase; RXN-11793.c): Cl- + 2-chloro-6-(1H-pyrrol-3-yl)aniline = H+ + 3-chloro-4-(2-amino-3-chlorophenyl)pyrrole
